Pathway figure: The Ras-MAPK and TGFB pathways
Paper: Partners in crime: the TGFβ and MAPK pathways in cancer progression. Douglas A Chapnick, et al. Cell Biosci. 2011;1:42-42. PMC3275500, Figure 1
Automatic matches of the figure's words to Homo sapiens gene names (unchecked): GRB2, SMAD2, SMAD3, SMAD4, PPM1A

Caption: Schematic of the Ras-MAPK and TGFβ pathways. The left-hand side of the schematic depicts the Ras-MAPK pathway while the right-hand side of the schematic shows the Smad-dependent TGFβ signaling pathway. The details of both pathways are elaborated in the text. Both pathways begin with extracellular factor binding transmembrane cell surface receptors and end with transcriptional changes. Differences in the Ras-MAPK and TGFβ pathways are evident in the method by which stimulus signals are relayed to the nucleus. The Ras-MAPK pathway utilizes a phosphorylation cascade that results in signal amplification and a nonlinear switch-like response to stimulus. The TGFβ pathway is depicted here as a linear response to stimulus due to the direct interaction of transcription factor Smads with transmembrane receptors TGFβRI and TGFβRII. Box 1, 2 and 3 indicates points of integration that are detailed in the text.
